A4GALT p allele
KEGG variant 53947v4, Homo sapiens
Type: 
Gene: A4GALT  alpha 1,4-galactosyltransferase (P1PK blood group)

Variations
- polymorphism; OmimVar: 607922

Networks
- Blood group carbohydrate antigen biosynthesis (nt06035)

References
- Furukawa K et al. Molecular basis for the p phenotype. Identification of distinct and multiple mutations in the alpha 1,4-galactosyltransferase gene in Swedish and Japanese  individuals. J Biol Chem 275:37752-6 (2000) doi:10.1074/jbc.C000625200
